A compound

[Properties]
Formula: C38H42N2O6
Exact mass: 622.3043
Mol weight: 622.75

This compound is Isotetrandrine.
KEGG compound C17060

[Cross-references]
CAS: 477-57-6
PubChem: 96023538
KNApSAcK: C00025266 C00025313
NIKKAJI: J6.584F
